3-hydroxyisobutyryl-CoA hydrolase, mitochondrial (gene HIBCH, UniProt Q6NVY1, HMDBP04709, locus 2q32.2); also called 3-hydroxyisobutyryl-coenzyme A hydrolase, HIB-CoA hydrolase, HIBYL-CoA-H

Organism: Homo sapiens
Type: enzyme
EC: 3.1.2.4
Location: Mitochondrion
General function: Involved in catalytic activity
Specific function: Hydrolyzes 3-hydroxyisobutyryl-CoA (HIBYL-CoA), a saline catabolite. Has high activity toward isobutyryl-CoA. Could be an isobutyryl-CoA dehydrogenase that functions in valine catabolism. Also hydrolyzes 3-hydroxypropanoyl-CoA.
Domains: ECH (PF00378)

Reactions
reaction R03157 (experimental data)
reaction R03158 (experimental data)
reaction R05064 (experimental data)

Pathways
2-Methyl-3-Hydroxybutryl CoA Dehydrogenase Deficiency (SMP00137); 3-Hydroxy-3-Methylglutaryl-CoA Lyase Deficiency (SMP00138); 3-hydroxyisobutyric acid dehydrogenase deficiency (SMP00521); 3-hydroxyisobutyric aciduria (SMP00522); 3-Methylcrotonyl Coa Carboxylase Deficiency Type I (SMP00237); 3-Methylglutaconic Aciduria Type I (SMP00139); 3-Methylglutaconic Aciduria Type III (SMP00140); 3-Methylglutaconic Aciduria Type IV (SMP00141); beta-Alanine metabolism (map00410); Beta-Ketothiolase Deficiency (SMP00173); Isobutyryl-coa dehydrogenase deficiency (SMP00523); Isovaleric acidemia (SMP00524); Isovaleric Aciduria (SMP00238); L-valine degradation; Malonic Aciduria (SMP00198); Malonyl-coa decarboxylase deficiency (SMP00502); Maple Syrup Urine Disease (SMP00199); Methylmalonate Semialdehyde Dehydrogenase Deficiency (SMP00384); Methylmalonic Aciduria (SMP00200); Methylmalonic Aciduria Due to Cobalamin-Related Disorders (SMP00201); Propanoate metabolism (map00640); Propanoate metabolism (map00640); Propionic Acidemia (SMP00236); Valine, leucine and isoleucine degradation (map00280); Valine, leucine and isoleucine degradation (map00280)

Associated metabolites
Hydroxypropionic acid; 3-Hydroxypropionyl-CoA; (S)-3-Hydroxyisobutyryl-CoA; (S)-3-Hydroxyisobutyric acid; Adenosine triphosphate; ADP; Coenzyme A; Phosphate; Water

Gene Ontology
Biological process: valine catabolic process; branched-chain amino acid catabolic process; cellular nitrogen compound metabolic process
Cellular component: mitochondrial matrix
Function: catalytic activity
Molecular function: 3-hydroxyisobutyryl-CoA hydrolase activity
Process: metabolic process

References
PMID 15815621, PMID 15489334, PMID 19608861, PMID 8824301, PMID 17160907